fsd1 (ZFIN:ZDB-GENE-060503-218)
Organism: Danio rerio
Type: Gene Ontology causal activity model

Annotated activities:
- fsd1 acts causally upstream of or within cilium assembly [PMID 30538248]